Organism: Escherichia coli K-12 MG1655
Source: RegulonDB 14.5
Location: 3024351-3028488, forward strand
Promoter sequences: the transcription start is the capital letter

Genes in order:
1. xanQ (b2882): xanthine:H+ symporter XanQ
2. guaD (b2883): guanine deaminase
3. ghxQ (b4464): guanine/hypoxanthine transporter GhxQ

Transcription units:
- xanQ, guaD, ghxQ. Weak evidence.

Operon: xanQ-guaD-ghxQ
